MNXR114024: acetone,NADPH:oxygen oxidoreductase (methyl acetate-forming)

Reaction: H(+) (MNXM1) + acetone (MNXM398) + O2 (MNXM735438) + NADPH (MNXM738702) = NADP(+) (MNXM5) + methyl acetate (MNXM61829) + H2O (WATER)
Mass and charge balanced.
EC numbers: 1.14.13.226 (acetone monooxygenase (methyl acetate-forming))

The same reaction in each source database:
- KEGG R10704 (acetone,NADPH:oxygen oxidoreductase (methyl acetate-forming)): Acetone + NADPH + H+ + Oxygen <=> Methyl acetate + NADP+ + H2O
- MetaCyc RXN-17567: acetone + dioxygen + NADPH + H+ => methyl acetate + NADP+ + H2O
- Rhea 49988: acetone + NADPH + O2 + H(+) = methyl acetate + NADP(+) + H2O
- ModelSEED rxn40443 (acetone,NADPH:oxygen oxidoreductase): NADPH + O2 + H+ + Acetone = H2O + NADP + Devoton
